Pathway figure: Organoids to model the endometrium: implantation and beyond
Paper: Organoids to model the endometrium: implantation and beyond. Thomas M Rawlings, et al. Reprod Fertil. 2021 Jul;2(3):R85-R101. PMC8801025, F3
Text mining of the figure suggests these Homo sapiens genes: WNT3A, FGF10, EGF

Caption: Organoid models of the female reproductive tract. In the human female reproductive tract, organoid models have been derived from the endometrium, fallopian tube, ovary, and cervix tissues and recapitulate the epithelial structure of the tissue of origin. All systems have been cultured in basal medium including Advanced DMEM/F12, B-27, and N-2 supplements, antibiotics, and L-Glutamine but also include a cocktail of growth factors and inhibitors to promote proliferation and maintain undifferentiated or progenitor cell-like conditions. Common to all models is the growth factor EGF and the WNT signalling activator R-Spondin-1, as well as the ROCK inhibitor Y-27632 and BMP pathway inhibitor Noggin, and Nicotinamide, a survival factor, and ROCK inhibitor. Other factors which are often added include the TGFB receptor inhibitor A83-01, the activin/ BMP/TGFB inhibitor, SB431542, and the p38 MAPK inhibitor SB202190; Growth factors FGF-10 (fibroblast growth factor) and WNT3A as well as other factors such as N-acetyl-L-cysteine (antioxidant), β-estradiol (mitogen), heregulin-β (growth factor), forskolin (adenylyl cyclase activator), and hydrocortisone (glucocorticoid).
